# CEACAM signalling
Organism: Homo sapiens
Source: CellChatDB v2

Ligand -> receptor pairs (+ joins subunits):
- CD1D -> CEACAM5 (cell-cell contact; PMID 24104458)
- CD209 -> CEACAM1 (cell-cell contact; PMID 16282604, 6246332)
- CD8A -> CEACAM5 (cell-cell contact; PMID 24104458)
- CEACAM1 -> CEACAM5 (cell-cell contact; PMID 11590190)
- SELE -> CEACAM1 (cell-cell contact; PMID 1378450)
- CEACAM1 -> CEACAM6 (cell-cell contact; PMID 21982860)
- CEACAM1 -> CEACAM8 (cell-cell contact; PMID 24743304)
- CEACAM5 -> CEACAM6 (cell-cell contact)
- CEACAM6 -> CEACAM6 (cell-cell contact; PMID 11590190)
- CEACAM8 -> CEACAM6 (cell-cell contact; PMID 11590190)

Ligand-side genes: CD1D (Antigen-presenting glycoprotein CD1d); CD209 (CD209 antigen); CD8A (T-cell surface glycoprotein CD8 alpha chain); CEACAM1 (Cell adhesion molecule CEACAM1); CEACAM5 (Cell adhesion molecule CEACAM5); CEACAM6 (Cell adhesion molecule CEACAM6); CEACAM8 (Cell adhesion molecule CEACAM8); SELE (E-selectin)
Receptor genes: CEACAM1 (Cell adhesion molecule CEACAM1); CEACAM5 (Cell adhesion molecule CEACAM5); CEACAM6 (Cell adhesion molecule CEACAM6); CEACAM8 (Cell adhesion molecule CEACAM8)